Organism: Coxiella burnetii (strain CbuG_Q212) (Coxiella burnetii (strain Q212))

Sub-pathway: pyridoxine 5'-phosphate from D-erythrose 4-phosphate
Step 3 of 5: Phosphoserine aminotransferase, gene serC (CbuG_1469), UniProt B6J1E0, EC 2.6.1.52
  O-phospho-L-serine + 2-oxoglutarate = 3-phosphooxypyruvate + L-glutamate [RHEA:14329]
  4-(phosphooxy)-L-threonine + 2-oxoglutarate = (R)-3-hydroxy-2-oxo-4-phosphooxybutanoate + L-glutamate [RHEA:16573]
  Cofactors: pyridoxal 5'-phosphate
  Location: Cytoplasm
  Evidence for the pathway: by sequence model

Pathway: pyridoxine 5'-phosphate biosynthesis (cofactor biosynthesis) in Coxiella burnetii (strain CbuG_Q212) (Coxiella burnetii (strain Q212)).
